GAS8-AS1 (Homo sapiens): relations recorded in Comparative Toxicogenomics Database
Pathway Commons computed the links between genes from records about chemicals. Many just mean that two genes share a chemical or a treatment in the cited papers.

GAS8-AS1 has its state changed by ABCC1 [PMID 12018890, 23052202, 26598702]; AQP9 [PMID 15336539, 16968895, 19100828, 23563754, 25953102, 26598702]; CSF3 [PMID 22940758, 26598702]; SLC2A1 [PMID 17064664, 26598702].
GAS8-AS1 is affected by 17beta-estradiol [PMID 31614463]; Arsenic Trioxide [PMID 26598702]; disodium selenite [PMID 18175754]; valproic acid [PMID 29154799].